Negative regulation of nitric oxide synthase activity (Mouse)
GO-CAM causal activity model. Organism: Mus musculus.

Steps, upstream to downstream:
1. nitric-oxide synthase inhibitor activity, enabled by Cav1 [direct assay: PMID 11100121]
   input: Nos3
   occurs in: plasma membrane [PMID 11100121]
   part of: negative regulation of nitric-oxide synthase activity [PMID 11100121]
   is causally upstream of step 2 (Nostrin cargo receptor activity)
2. cargo receptor activity, enabled by Nostrin [sequence orthology: PMID 16807357]
   occurs in: plasma membrane [PMID 16807357]
   part of: negative regulation of nitric-oxide synthase activity [PMID 28235804]
   provides input for step 3 (Nostrin cargo adaptor activity)
3. cargo adaptor activity, enabled by Nostrin [sequence orthology: PMID 16807357]
   occurs in: plasma membrane [PMID 16807357]
   part of: negative regulation of nitric-oxide synthase activity [PMID 28235804]
   is causally upstream of, positive effect (+) step 4 (Dnm2 GTPase activity)
4. GTPase activity, enabled by Dnm2 [direct assay, mutant phenotype: PMID 27118408, PMID 28466468]
   ends in: endocytic vesicle membrane
   part of: endocytosis [PMID 24638168, PMID 32065700]
   starts from: plasma membrane
5. molecular sequestering activity, enabled by Nosip [mutant phenotype: PMID 16135813]
   occurs in: actin cytoskeleton [PMID 16135813]
   part of: negative regulation of nitric-oxide synthase activity [PMID 16135813]

Gene products: Cav1, Dnm2, Nos3, Nosip, Nostrin